Oxidative protein folding in the endoplasmic reticulum

Organism: Plasmodium falciparum 3D7
Source: Malaria Parasite Metabolic Pathways (MPMP)

Roles in the map and the genes that fill them:
- Ero1: PF3D7_1124000 (endoplasmic reticulum oxidoreductin, putative)
- FAD carrier: PF3D7_0108400 (mitochondrial carrier protein, putative)
- Hsp70: PF3D7_0917900 (PfHsp70-2)
- Hsp70-X: PF3D7_0831700 (PfHsp70-x)
- Hsp90: PF3D7_0708400 (heat shock protein 90)
- Protein disulfide isomerase: PF3D7_0827900 (protein disulfide isomerase)
- Protein disulfide isomerase: PF3D7_0919400 (protein disulfide-isomerase pdi-trans)
- Protein disulfide isomerase: PF3D7_1127500 (protein disulfide isomerase, putative); PF3D7_1134100 (protein disulfide isomerase, putative)
- Protein disulfide isomerase: PF3D7_1352500 (thioredoxin-related protein, putative)
- Protein disulfide isomerase: PF3D7_1472600 (protein disulfide-isomerase)
- Sec61: PF3D7_0210000 (secretory complex protein 61 gamma subunit)
- thioredoxin reductase: PF3D7_0923800
- Trx3: PF3D7_0916100 (thioredoxin 3)

Category: Biochemistry > Redox Metabolism
